MDM2 regulates E2F1 synthesis during EBNA1 mRNA-induced translation stress
MDM2’s dual mRNA binding domains co-ordinate its oncogenic and tumour suppressor activities. Sivakumar Vadivel Gnanasundram, et al. Nucleic Acids Res. 2020 Jul 9;48(12):6775-6787. PMC7337897, F6

MDM2 regulates E2F1 synthesis during EBNA1 mRNA-induced translation stress. (A) Model illustrating the stress response pathway induced by dysfunctional mRNA translation that via MDM2 induces E2F1 synthesis in a PI3Kδ-dependent fashion which promotes cell cycle progression and increased ribosome biogenesis via c-myc. E2F1 activates the p14Arf tumor suppressor that prevents MDM2-mediated degradation of p53 and MDM2-mediated induction of E2F1 by preventing the MDM2 - E2F1 mRNA interaction. This illustrates a novel oncogenic activity of MDM2 and a novel tumour suppressor activity of p14Arf. (B) Model illustrating how the oncogenic activity of EBNA1-induced mRNA translation stress via PI3Kδ and MDM2 targets the p53 and the retinoblastoma protein (pRb) tumour suppressor pathways. PI3Kδ stabilizes MDM2 and promotes the MDM2 – E2F1 mRNA interaction that results in an increase in E2F1 protein synthesis. This places the Epstein-Barr virus in the same oncogenic category as Simian virus 40 (SV40), human papilloma virus (HPV) and Adenovirus. However, EBV uses EBNA1-induced mRNA translation stress to target this growth regulatory pathway whereas HPV, Adeno and Simian virus, target the pRb–E2F1 interaction via E6, E1A and Large T antigen (LT) and p53 via E7, E1B55 and LT, respectively. The cell cycle kinase inhibitor p21 (p21CDKN1A)) is induced by p53 and prevents phosphorylation of pRb and the release of E2F1.

Text mining of the figure suggests these Homo sapiens genes: CDK4, MDM2, CDK2, CDK1
